Possible Homo sapiens genes, matched automatically to the figure's text: TES, NGF, BDNF, EGFR, EGF, ELK1, RAF1, SRF, MOS, NF1, INA, TNF, TRAF2, FAS, DAXX, MAX, MEF2C, TAB2, TRAF6, ECSIT, NLK

Caption: The MAPK signaling pathway. Genes with red stars are targeted by miR-424-5p. MAPK, mitogen-activated protein kinase.
Paper: Increased miR-424-5p expression in peripheral blood mononuclear cells from patients with pemphigus. Menglei Wang, et al. Mol Med Rep. 2017 Jun;15(6):3479-3484. PMC5436295, F3
Pathway figure: MAPK signaling pathway
